FBXL18: pathway-derived functional interactions
Reactome functional interaction network. Organism: Homo sapiens.

- FBXL18 acts on [catalysis, same complex, shared input] UBE2A.
- FBXL18 acts on and is acted on by [catalysis, same complex, shared input] CCDC22, COMMD1, CUL1, DCUN1D3, RBX1, RPS27A, SKP1, UBA52, UBB, UBC.
- FBXL18 acts on and is acted on by [catalysis, shared input] BTRC, CCNF, DTX3L, FBXL12, FBXL13, FBXL14, FBXL15, FBXL16, FBXL19, FBXL20, FBXL21P, FBXL22, FBXL3, FBXL4, FBXL5, FBXL7, FBXL8, FBXO10, FBXO11, FBXO15, FBXO17, FBXO2, FBXO21, FBXO22, FBXO27, FBXO30, FBXO31, FBXO32, FBXO4, FBXO40, FBXO41, FBXO44, FBXO6, FBXO7, FBXO9, FBXW10, FBXW11, FBXW12, FBXW2, FBXW4, FBXW5, FBXW7, FBXW8, FBXW9, HECTD2, HERC5, HERC6, HUWE1, LMO7, LONRF1, MIB2, MYLIP, NEDD4L, RBBP6, RBCK1, RLIM, RNF114, RNF115, RNF144B, RNF19A, RNF19B, RNF213, RNF217, SIAH1, SIAH2, SKP2, SMURF2, SPSB1, TRIM21, TRIM36, TRIM69, TRIP12, UBR2, UNKL, WSB1, ZNRF1, ZNRF2.
- FBXL18 is acted on by [catalysis, inhibition, same complex, shared input] DCUN1D1, NEDD8, UBE2M.
- FBXL18 is acted on by [catalysis] COPS2, COPS3, COPS4, COPS5, COPS6, COPS7A, COPS7B, COPS8, GPS1.
- FBXL18 is functionally linked, without direction, to [same complex, shared input] CAND1.